Relations of Homo sapiens FTCD in Comparative Toxicogenomics Database, through Pathway Commons

FTCD is affected by 2,3,7,8-tetrachlorodibenzodioxine [PMID 22298810, 22574217]; Aflatoxin B2 alpha [PMID 30157460]; Copper [PMID 24690739]; N(alpha)-methyl-L-tryptophan [PMID 31054353]; Resveratrol [PMID 25436977]; aflatoxin B1 [PMID 27153756, 33354967]; aristolochic acid A [PMID 33212167]; benzo[a]pyrene [PMID 27901495]; bisphenol A [PMID 30903817]; butanal [PMID 26079696]; carbamazepine [PMID 24752500]; copper(II) sulfate [PMID 19549813]; cyclosporin A [PMID 25562108]; diclofenac [PMID 24752500]; disulfiram [PMID 24690739]; paracetamol [PMID 21420995, 22230336, 26690555]; perfluorodecanoic acid [PMID 32653021]; propanal [PMID 26079696]; quercetin [PMID 21632981]; rotenone [PMID 29955902]; sodium arsenite [PMID 29301061, 29361514]; valproic acid [PMID 28001369, 29154799].